Organism: Arabidopsis thaliana
Source: AraCyc 15.0

Reaction steps:
1. ATP + L-methionine + H2O => S-adenosyl-L-methionine + phosphate + diphosphate (EC 2.5.1.6)
   enzyme: methionine adenosyltransferase, encoded by AT2G36880.1, AT4G01850.1, AT3G17390.1; evidence: computational
   enzyme: methionine adenosyltransferase, encoded by SAM-1 (AT1G02500.1); evidence: experimental, PMID 2535470, 16365035. Note: Enzyme activity assay with crude protein extracts from stems and leaves indicated higher enzyme activity in stems. The enzyme activity pattern of S-adenosylmethionine synthetase correlates well with the gene expression pattern of sam-1[PMID 2535470].  SAM1 is regulated by S-nitrosylation, a protein posttranslational modification. In vitro studies showed that covalent binding of nitric oxide (NO) to Cys114 inhibits MAT1 activity[PMID 16365035].

Genes (4): MAT3, SAM-2, MTO3, SAM1

Pathway name: S-adenosyl-L-methionine biosynthesis

Identifier: SAM-PWY
Synonyms: S-adenosylmethionine biosynthesis
Pathway class: Cofactor, Prosthetic Group, Electron Carrier, and Vitamin Biosynthesis
Part of: L-methionine salvage cycle II (plants); L-methionine salvage cycle I (bacteria and plants)
Linked pathways: L-methionine -> L-methionine biosynthesis II
Evidence: author statement, experimental
References: PMID 2535470

Summary:
The biosynthesis of S-adenosylmethionine (SAM), an important methyl donor, is from methionine. The condensation of methionine and ATP results in a positively charged and thus active sulfonium ion in SAM, and consequently the bounded methyl group can be easily transferred to methyl acceptors.
